MNXR206341: reaction in the MetaNetX namespace

Reaction: phenylacetyl-CoA + 4 H(+) + O2 + H2O = cis-dihydrodiol derivative of phenylacetyl-CoA
Mass and charge balanced.
Compounds:
- phenylacetyl-CoA (MNXM1104563; chebi:57390), C29H38N7O17P3S, charge -4, SMILES CC(C)(COP(=O)([O-])OP(=O)([O-])OC[C@H]1O[C@@H](N2C=NC3=C2N=CN=C3N)[C@H](O)[C@@H]1OP(=O)([O-])[O-])[C@@H](O)C(=O)NCCC(=O)NCCSC(=O)CC1=CC=CC=C1
- H(+) (MNXM1; mnx:PROTON), H, charge 1, SMILES [H+]
- O2 (MNXM735438; chebi:15379), O2, charge 0, SMILES O=O
- H2O (WATER; mnx:WATER), H2O, charge 0, SMILES [H]O[H]
- cis-dihydrodiol derivative of phenylacetyl-CoA (MNXM1560589; vmhM:dhdpacoa), C29H44N7O20P3S, charge 0, SMILES CC(C)(COP(=O)(O)OP(=O)(O)OC[C@H]1O[C@@H](N2C=NC3=C(N)N=CN=C32)[C@H](O)[C@@H]1OP(=O)(O)O)[C@@H](O)C(O)=NCCC(O)=NCCSC(=O)CC(=O)C/C=C\CC(=O)O

The same reaction in each source database:
- VMH PHACOAO: O2 + Water + phenylacetyl-CoA(4-) => cis-dihydrodiol derivative of phenylacetyl-CoA
